TAS2R16
Class: G protein-coupled receptor
Family: Taste 2 receptors
Genes: human TAS2R16

Ligands:
1. Approved drug: probenecid (antagonist; pIC50 3.5; human; PMID 21629661)
2. 4-Nitrophenyl-β-D-mannopyranoside (agonist; pEC50 3.2; human; PMID 28798468)
3. D-(-)-Amygdalin (agonist; pEC50 1.7; human; PMID 12379855)
4. Phenyl-β-D-glucopyranoside (agonist; pEC50 3.0; human; PMID 12379855)
5. beta-gentiobiose (agonist; pEC50 2.4; human; PMID 20965151)
6. salicin (agonist; pEC50 2.8; human; PMID 12379855)
7. sinigrin (agonist; human; PMID 20022913)